# E9QJS7
Organism: Mus musculus

Ligands in cell-cell communication lists:
- Cd55 (Complement decay-accelerating factor, GPI-anchored): listed by OmniPath ligrecextra; stimulation; PMID 31462748, 12417446, 10540231, 11297558, 33992645
- E9QAP4: listed by OmniPath ligrecextra; stimulation; PMID 31462748, 12417446, 10540231, 11297558, 33992645